# Nuclear factor kappa-B (NF-κB) Pathway (PW124178)

Organism: Homo sapiens
Category: Signaling

## Description
NF-kB protein dimmers as nuclear transcription factor, they need to migrate to the nucleus, combined with DNA to have function. In most types of the normal cells under resting state, NF-KB was inactive and retain in the cytoplasm. They binding to a specific inhibitors called IK-B protein, which could bind to the Rel homology domain (RHD) of NF-kB and interfere with its nuclear localization sequence (NLS) function. These inhibitor proteins, which include IkBa, IkBb and IkBg, contain 6–7 ankyrin repeats that mediate binding to the RHD. These repeats are also present in the C-terminal halves of the NF-kB2/p100 and NF-kB1/p105 precursors, which also function as IkBs and retain their partners, the Rel proteins, in the cytoplasm. In order to activate the NF-kB molecular, the cells first need to separate the NF-kB protein from their inhibitors. There are two major signaling pathways lead to the IK-B protein inhibitor dissociation from NF-kB dimmer and let the translocation of NF-kB dimers from the cytoplasm into the nucleus.

## Compounds and other labels in the diagram
1-Methylhistidine